Everolimus Alleviates Renal Allograft Interstitial Fibrosis by Inhibiting Epithelial-to-Mesenchymal Transition Not Only via Inducing Autophagy but Also via Stabilizing IKBA
Everolimus Alleviates Renal Allograft Interstitial Fibrosis by Inhibiting Epithelial-to-Mesenchymal Transition Not Only via Inducing Autophagy but Also via Stabilizing IκB-α. Zeping Gui, et al. Front Immunol. 2021;12:753412. PMC8818677, F9

A model is proposed to illustrate the protective mechanisms of EVR on the pathogenesis of transplanted renal tubular EMT and interstitial fibrosis in CAD. TNF-α could induce renal tubular EMT and then promote transplanted renal interstitial fibrosis through Akt and NF-κB signaling pathway activation in CAD recipients. Of these, NF-κB signaling pathway activation was due to IκB-α decrease and p-p65 increase. On the one hand, EVR could inhibit progression of renal tubular EMT via blocking the mTOR/ULK1 pathway to activate autophagy flux directly. On the other hand, EVR could also affect Skp2 (a E3 ubiquitin ligase) activity and inhibit IκB-α ubiquitin degradation, and thus restrain progression of renal tubular EMT through impacting NF-κB pathway activation. Red arrows represent the effect of TNF-α and dark blue arrows represent the effect of EVR.

Possible Homo sapiens genes, matched automatically to the figure's text: SKP2, ULK1, MTOR
